Metabolic pathway of xylose degradation, glycolysis, and fermentation in Z
Insights into acetate toxicity in Zymomonas mobilis 8b using different substrates. Shihui Yang, et al. Biotechnol Biofuels. 2014;7:140. PMC4189746, F3

Metabolic pathway of xylose degradation, glycolysis, and fermentation in Z. mobilis 8b strain. The box adjacent to the enzyme contains gene expression information from Additional file : Table S2-1, Table S2-6. The top row is for sugar effect: xylose-responsive genes compared to glucose in log phase without or with the supplementation of exogenous acetate from left to right column respectively, and the middle row is for acetate effect in log phase when exogenous acetate was added into single sugar of glucose or xylose respectively, from left to right column (Additional file : Table S2-1). The bottom row is for acetate effect in mixed sugar in log, transition, or stationary phase respectively, from left to right column (Additional file : Table S2-6). Absolute values greater than 1.5-fold (number in the box is log2-based value) were used, with red-filled box indicating upregulation and blue-filled box downregulation.

Possible Homo sapiens genes, matched automatically to the figure's text: WDTC1, RASA1, PHKA2, PDC, SDHD, THADA, MAP4K3, UBR5, LDHA, EDA
